A KEGG ortholog group

[Reactions catalysed]
- UDP-N-acetyl-D-glucosamine + 1-Phosphatidyl-D-myo-inositol <=> UDP + G00143 (R05916)

[Pathways]
- Glycosylphosphatidylinositol (GPI)-anchor biosynthesis (map00563)
- Metabolic pathways (map01100)

[Modules]
- GPI-anchor biosynthesis, core oligosaccharide (M00065)

[Diseases]
- Early infantile epileptic encephalopathy (H00606)
- Multiple congenital anomalies-hypotonia-seizures syndrome (H01486)
- Inherited glycosylphosphatidylinositol deficiencies (H01489)

[Functional classification]
- Glycosyltransferase reactions [br08203.html] > N-Acetylglucosaminyltransferase reactions

The ortholog described above: phosphatidylinositol N-acetylglucosaminyltransferase subunit Q
KEGG ortholog K03860
Symbol: PIGQ, GPI1

[Genes in model organisms]
- Homo sapiens (human): PIGQ
- Mus musculus (house mouse): Pigq
- Drosophila melanogaster (fruit fly): PIG-Q
- Caenorhabditis elegans (nematode): pigq-1
- Saccharomyces cerevisiae (budding yeast): GPI1
- Arabidopsis thaliana (thale cress): AT3G57170
- Rattus norvegicus (rat): Pigq
- Danio rerio (zebrafish): pigq
- Schizosaccharomyces pombe (fission yeast): gpi1
- Oryza sativa japonica (Japanese rice): 9269143

[References]
- Murakami Y et al. The initial enzyme for glycosylphosphatidylinositol biosynthesis requires PIG-Y, a seventh component. Mol Biol Cell 16:5236-46 (2005) doi:10.1091/mbc.e05-08-0743
